PPEF1 (protein phosphatase, EF-hand calcium binding domain 1)
Signalling relations curated in SPIKE. Organism: Homo sapiens.

- Interacts with: CALM1 (IP) [PMID 16189514]; CALM2 (IP) [PMID 16189514]; CALM3 (IP) [PMID 16189514]